U2af1: innate immunity interactions
Curated in InnateDB. Organism: Mus musculus.

Eed interacts with U2af1 (physical association). coimmunoprecipitation, stem cell, embryo, PMID 24457600; affinity chromatography technology, PMID 24457600